Mi-2/NuRD (Mi2-NuRD)
Signalling relations curated in SPIKE. Organism: Homo sapiens.
histone deacetylase complex referred to as the Mi-2/NuRD complex which participates in the remodeling of chromatin by deacetylating histones

- Complex with members: CHD3, CHD4, HDAC1, HDAC2, RBBP7, RBBP4, MBD3, MBD2, MTA1, MTA2, MTA3, GATAD2A, GATAD2B
- Downstream: Mi-2/NuRD inhibits (-) TGFB1. Demethylation of histones H3K4 [Chi 2010, PMID 20574448]